meso-butanediol biosynthesis I

Source: MetaCyc pathway diagram

Identifier: PWY-6391

Processes:
1. (R,S)-2,3-butanediol + NAD+ <=> NADH + H+ + (R)-acetoin
   catalysed by: BudC; diacetyl (acetoin) reductase
